Ortholog: small nucleolar RNA SNORD93
KEGG ortholog K27114
Symbol: SNORD93

Genes in model organisms:
- Homo sapiens (human): SNORD93
- Mus musculus (house mouse): Gm50451
- Rattus norvegicus (rat): Snord93
